MNXR202358: reaction in the MetaNetX namespace

Reaction: ADP-1-deoxy-1,O(4)-didehydro-D-ribose + nicotinamide = NAD(+)
Mass and charge balanced.
Compounds:
- ADP-1-deoxy-1,O(4)-didehydro-D-ribose (MNXM1378826; chebi:194486), C15H20N5O13P2, charge -1, SMILES NC1=C2N=CN([C@@H]3O[C@H](COP(=O)([O-])OP(=O)([O-])OC[C@H]4[O+]=C[C@H](O)[C@@H]4O)[C@@H](O)[C@H]3O)C2=NC=N1
- nicotinamide (MNXM216; chebi:17154), C6H6N2O, charge 0, SMILES NC(=O)C1=CC=CN=C1
- NAD(+) (MNXM8; chebi:57540), C21H26N7O14P2, charge -1, SMILES NC(=O)C1=CC=C[N+]([C@@H]2O[C@H](COP(=O)([O-])OP(=O)([O-])OC[C@H]3O[C@@H](N4C=NC5=C4N=CN=C5N)[C@H](O)[C@@H]3O)[C@@H](O)[C@H]2O)=C1

The same reaction in each source database:
- Rhea 75883: NAD(+) = ADP-1-deoxy-1,O(4)-didehydro-D-ribose + nicotinamide
